Pathway for synthesizing ecdysone from cholesterol
Reconstruction of Eriocheir sinensis Y-organ Genome-Scale Metabolic Network and Differential Analysis After Eyestalk Ablation. Bin Wang, et al. Front Genet. 2020;11:532492. PMC7545369, F5

Pathway for synthesizing ecdysone from cholesterol. Red-labeled enzymes (encoded by nvd, spo, spok, dib, and sad) are found in Y-organ genome-scale metabolic network (GSMN), while the phm-related reaction R08136 was added to the network during the gap filling process.
